Ellagic Acid
Homo sapiens, Comparative Toxicogenomics Database, MeSH D004610

Ellagic Acid results in decreased expression of mRNA:
- APAF1, BMP6, BRF1, CALR, CASP3, DAXX, DFFA, EGR3, FGFR1, FLNA, GPLD1, HIF1A, IGFBP4, KLK3, MAP1A, NFKB2, NOP56, PML, PPARD, PRKG1, PTN, RAN, RELA, RGS5, SOD3, TAF1C, TFAM, UGP2, USP4, ZBTB16 (PMID 12002526)
- CD14, CYP1A1, IL1B, IL1R1, PLA2G2A, SCD, STAT3 (PMID 20816778)
- BCL2, CXCL8, MMP2, MMP9, NOS2, TNF (PMID 35179410)
- JUN, MAP3K1 (PMID 23811531)

Ellagic Acid results in increased expression of mRNA:
- ACP3, ASCL1, ASNS, ATF3, ATG5, CASP3, E4F1, EP300, EPS15, EZH1, GSTA4, GTF2E2, GTF2H4, IER2, IGFBP2, INPP5D, IQGAP2, IRF9, LITAF, MMD, NNAT, NPAS2, PLP2, PTN, PTPRN2, SEPTIN2, STAT3, TCF12, TGFB1, WARS1, ZMYM2 (PMID 12002526)
- APAF1, BAX, TP53 (PMID 35179410)
- HMOX1, NQO1 (PMID 23546295)
- MAPK11 (PMID 23811531)
- NFE2L2 (PMID 22386815)
- RECK (PMID 21573219)

Ellagic Acid results in increased expression of protein:
- AIFM1, BAD, CDKN1A, ENDOG, TP53 (PMID 23554011)
- BCL2, HMOX1 (PMID 22386815)
- NFE2L2, NQO1 (PMID 23546295)
- PPARG (PMID 23811531)
- RECK (PMID 21573219)

Ellagic Acid results in decreased activity of protein:
- G6PD, PGD (PMID 25130191)
- MMP2, MMP9 (PMID 35179410)
- ALKBH2 (PMID 31088072)
- CASP3 (PMID 22386815)
- HLCS (PMID 26303405)
- PARG (PMID 19840838)

Ellagic Acid results in increased activity of protein:
- CASP3 (PMID 23811531)
- F12 (PMID 6343536)
- NR1I3 (PMID 21821919)

Ellagic Acid results in decreased expression of protein:
- CDK1, WEE1 (PMID 23554011)
- MAP3K1 (PMID 23811531)

Ellagic Acid results in increased phosphorylation of protein:
- AKT1 (PMID 26986492)

Ellagic Acid binds to protein:
- ALB (PMID 25247703)

Ellagic Acid results in decreased secretion of protein:
- CCL2 (PMID 20816778)

Ellagic Acid results in decreased expression of protein modified form:
- JUN (PMID 23811531)

Ellagic Acid affects the localization of protein:
- NFE2L2 (PMID 22386815)

Ellagic Acid results in increased expression of mRNA alternative form:
- TERT (PMID 19501078)

Interactions in context:
- ALB protein promotes the reaction [Ellagic Acid results in increased activity of F12 protein] (PMID 6343536)
- Ellagic Acid results in increased expression of and results in increased activity of CASP3 protein (PMID 23554011)
- Ellagic Acid results in increased expression of and results in increased activity of CASP9 protein (PMID 23554011)
- [Ellagic Acid co-treated with Quercetin] results in increased expression of CDKN1A mRNA (PMID 15735102)
- Ellagic Acid promotes the reaction [Quercetin results in increased expression of CDKN1A protein] (PMID 15735102)
- pifithrin inhibits the reaction [Ellagic Acid promotes the reaction [Quercetin results in increased expression of CDKN1A protein]] (PMID 15735102)
- Ellagic Acid inhibits the reaction [IL1B protein results in increased secretion of CXCL8 protein] (PMID 18377686)
- Ellagic Acid inhibits the reaction [TNF protein results in increased activity of and affects the secretion of CXCL8 protein] (PMID 27473819)
- [Paraquat co-treated with Ellagic Acid] results in increased expression of HMOX1 mRNA (PMID 23546295)
- [Paraquat co-treated with Ellagic Acid] results in increased expression of HMOX1 protein (PMID 23546295)
- [Ellagic Acid co-treated with Quercetin] results in increased phosphorylation of MAPK8 protein (PMID 15735102)
- [Ellagic Acid co-treated with Quercetin] results in increased phosphorylation of MAPK9 protein (PMID 15735102)
- Ellagic Acid results in decreased activity of and results in decreased secretion of MMP2 protein (PMID 21573219)
- zinc chloride inhibits the reaction [Ellagic Acid results in decreased activity of and results in decreased secretion of MMP2 protein] (PMID 21573219)
- Ellagic Acid results in increased expression of and affects the localization of NFE2L2 protein (PMID 23546295)
- NFE2L2 protein affects the susceptibility to Ellagic Acid (PMID 22386815)
- [Paraquat co-treated with Ellagic Acid] results in increased expression of and affects the localization of NFE2L2 protein (PMID 23546295)
- [Paraquat co-treated with Ellagic Acid] results in increased expression of NFE2L2 mRNA (PMID 23546295)
- [Paraquat co-treated with Ellagic Acid] results in increased expression of NQO1 mRNA (PMID 23546295)
- [Paraquat co-treated with Ellagic Acid] results in increased expression of NQO1 protein (PMID 23546295)
- zinc chloride inhibits the reaction [Ellagic Acid results in increased expression of RECK mRNA] (PMID 21573219)
- zinc chloride inhibits the reaction [Ellagic Acid results in increased expression of RECK protein] (PMID 21573219)
- Ellagic Acid inhibits the reaction [TNF protein affects the localization of and results in increased activity of RELA protein] (PMID 27473819)
- Ellagic Acid inhibits the reaction [Estradiol results in increased expression of TERT mRNA alternative form] (PMID 19501078)
- Ellagic Acid promotes the reaction [Quercetin results in increased phosphorylation of TP53 protein] (PMID 15735102)
- pifithrin inhibits the reaction [Ellagic Acid promotes the reaction [Quercetin results in increased phosphorylation of TP53 protein]] (PMID 15735102)

Effects on cell and tissue processes:
- Ellagic Acid promotes the reaction [Quercetin results in increased apoptotic process], in Blood, Cell Line, Tumor (PMID 15735102)
- Ellagic Acid results in increased apoptotic process, in Neurons, Cell Line, Tumor (PMID 18848760)
- Ellagic Acid results in increased apoptotic process, in Urinary Bladder, Cell Line, Tumor (PMID 23554011)
- Ellagic Acid results in increased apoptotic process, in Blood, Cell Line, Tumor (PMID 15735102)
- Ellagic Acid results in increased apoptotic process, in Ovary, Cell Line, Tumor (PMID 26986492)
- Ellagic Acid results in increased apoptotic process, in Stomach, Cell Line, Tumor (PMID 35179410)
- pyrazolanthrone inhibits the reaction [Ellagic Acid results in increased apoptotic process], in Ovary, Cell Line, Tumor (PMID 26986492)
- [pyrazolanthrone inhibits the reaction [Ellagic Acid results in increased apoptotic process]] which results in increased necrotic cell death, in Ovary, Cell Line, Tumor (PMID 26986492)
- Quercetin promotes the reaction [Ellagic Acid results in increased apoptotic process], in Blood, Cell Line, Tumor (PMID 15735102)
- Ellagic Acid affects cell cycle, in Neurons, Cell Line, Tumor (PMID 18848760)
- Ellagic Acid inhibits the reaction [Paraquat results in increased cell death], in Lung, Cell Line, Tumor (PMID 23546295)
- Ellagic Acid results in decreased cell population proliferation, in Neurons, Cell Line, Tumor (PMID 18848760)
- Ellagic Acid results in decreased cell population proliferation, in Urinary Bladder, Cell Line, Tumor (PMID 23554011)
- Ellagic Acid results in decreased cell population proliferation, in Stomach, Cell Line, Tumor (PMID 35179410)
- Ellagic Acid results in decreased cellular metabolic process, in Stomach, Cell Line, Tumor (PMID 35179410)
- Ellagic Acid results in increased cellular response to DNA damage stimulus, in Urinary Bladder, Cell Line, Tumor (PMID 23554011)
- Ellagic Acid results in increased DNA catabolic process, in Neurons, Cell Line, Tumor (PMID 18848760)
- Ellagic Acid results in decreased DNA dealkylation involved in DNA repair, in Cell-Free System (PMID 31088072)
- [Ellagic Acid results in decreased DNA dealkylation involved in DNA repair] which results in increased abundance of 1-methyladenine, in Cell-Free System (PMID 31088072)
- [Ellagic Acid results in decreased DNA dealkylation involved in DNA repair] which results in increased abundance of 3-methylcytosine, in Cell-Free System (PMID 31088072)
- Ellagic Acid inhibits the reaction [Paraquat results in decreased glutathione biosynthetic process], in Lung, Cell Line, Tumor (PMID 23546295)
- Ellagic Acid inhibits the reaction [Paraquat results in increased lactate dehydrogenase activity], in Lung, Cell Line, Tumor (PMID 23546295)
- Ellagic Acid inhibits the reaction [Paraquat results in increased lipid catabolic process], in Lung, Cell Line, Tumor (PMID 23546295)
- Ellagic Acid affects negative regulation of cell population proliferation, in Urinary Bladder, Cell Line, Tumor (PMID 23811531)
- [Ellagic Acid results in increased activity of CASP3 protein] which affects negative regulation of cell population proliferation, in Urinary Bladder, Cell Line, Tumor (PMID 23811531)
- Ellagic Acid affects negative regulation of cellular response to oxidative stress, in Urinary Bladder, Cell Line, Tumor (PMID 23811531)
- Ellagic Acid results in increased negative regulation of mitotic cell cycle, in Urinary Bladder, Cell Line, Tumor (PMID 23554011)
- Ellagic Acid affects negative regulation of reactive oxygen species metabolic process, in Urinary Bladder, Cell Line, Tumor (PMID 23811531)
- Ellagic Acid affects positive regulation of apoptotic process, in Urinary Bladder, Cell Line, Tumor (PMID 23811531)
- Ellagic Acid affects positive regulation of superoxide dismutase activity, in Urinary Bladder, Cell Line, Tumor (PMID 23811531)
- Ellagic Acid affects the reaction [Quercetin results in increased reactive oxygen species biosynthetic process], in Blood, Cell Line, Tumor (PMID 15735102)
- Ellagic Acid inhibits the reaction [Paraquat results in increased reactive oxygen species biosynthetic process], in Lung, Cell Line, Tumor (PMID 23546295)
- Ellagic Acid results in increased reactive oxygen species metabolic process, in Urinary Bladder, Cell Line, Tumor (PMID 23554011)
- Ellagic Acid affects regulation of mitochondrial membrane potential, in Urinary Bladder, Cell Line, Tumor (PMID 23554011)
- Ellagic Acid results in decreased wound healing, spreading of cells, in Stomach, Cell Line, Tumor (PMID 35179410)
